# KDR-NRP1-PLXND1 complex

Organism: Homo sapiens
Source: CORUM
Cell line: HEK293T cells
Purification: anti tag coimmunoprecipitation
Reference: PMID 20434998

Semaphorin 3E (Sema3E) binds to the preassociated KDR-NRP1-PLXND1 receptor complex on the cell surface, with PlexinD1 serving as the ligand-binding subunit. This indicates, that KDR plays a role in axonal wiring through a mechanism dependent on Sema3E and independent of VEGF ligands.

Subunits (3):
- NRP1 (neuropilin 1): Neuropilin-1
- PLXND1 (plexin D1): Plexin-D1
- KDR (kinase insert domain receptor): Vascular endothelial growth factor receptor 2

Synonyms: VEGFR2-PlexinD1-Neuropilin1 complex
Functions: semaphorin receptor activity; neuron projection development; vascular endothelial growth factor receptor signaling pathway; axon development
